Organism: Escherichia coli O157:H7

Sub-pathway: XMP from xanthine
Step 1 of 1: Xanthine-guanine phosphoribosyltransferase, gene gpt (Z0299), UniProt P0A9M6, EC 2.4.2.-, 2.4.2.22
  guanine + 5-phospho-alpha-D-ribose 1-diphosphate => GMP + diphosphate [RHEA:25424]
  xanthine + 5-phospho-alpha-D-ribose 1-diphosphate => XMP + diphosphate [RHEA:10800]
  hypoxanthine + 5-phospho-alpha-D-ribose 1-diphosphate => IMP + diphosphate [RHEA:17973]
  Cofactors: Mg(2+)
  Location: Cell inner membrane; Peripheral membrane protein
  Function: Purine salvage pathway enzyme that catalyzes the transfer of the ribosyl-5-phosphate group from 5-phospho-alpha-D-ribose 1-diphosphate (PRPP) to the N9 position of the 6-oxopurines guanine and xanthine to form the corresponding ribonucleotides GMP (guanosine 5'-monophosphate) and XMP (xanthosine 5'-monophosphate), with the release of PPi. To a lesser extent, also acts on hypoxanthine.
  Evidence for the pathway: by sequence model

Pathway: XMP biosynthesis via salvage pathway (purine metabolism) in Escherichia coli O157:H7.
